One subsystem of iEC1356_Bl21DE3, a genome-scale metabolic model of Escherichia coli BL21(DE3): 22 reactions and 24 genes.
The model file names no subsystems; reactions are grouped by the subsystem or pathway that their identifiers have in BiGG, VMH, KEGG or MetaCyc, so a group may be only a fragment of its pathway.

1. Alanyl-tRNA synthetase, EC 6.1.1.7
   L-Alanine + ATP + TRNA(Ala) => L-Alanyl-tRNA(Ala) + AMP + Diphosphate  (cytosol)
   Genes: ECD_RS13295

2. Arginyl-tRNA synthetase, EC 6.1.1.19
   L-Arginine + ATP + TRNA(Arg) => AMP + L-Arginyl-tRNA(Arg) + Diphosphate  (cytosol)
   Genes: ECD_RS09715

3. Asparaginyl-tRNA synthetase, EC 6.1.1.22
   L-Asparagine + ATP + TRNA Asn => AMP + L-Asparaginyl-tRNA(Asn) + Diphosphate  (cytosol)
   Genes: ECD_RS04960

4. Aspartyl-tRNA synthetase, EC 6.1.1.12, 6.1.1.23
   L-Aspartate + ATP + TRNA(Asp) => AMP + L-Aspartyl-tRNA(Asp) + Diphosphate  (cytosol)
   Genes: ECD_RS09665

5. Cysteinyl-tRNA synthetase, EC 6.1.1.16, 6.1.1.15
   ATP + L-Cysteine + TRNA(Cys) => AMP + L-Cysteinyl-tRNA(Cys) + Diphosphate  (cytosol)
   Genes: ECD_RS02475

6. Glycyl-tRNA synthetase, EC 6.1.1.14
   ATP + Glycine + TRNA(Gly) => AMP + Glycyl-tRNA(Gly) + Diphosphate  (cytosol)
   Genes: ECD_RS17825 and ECD_RS17830

7. Histidyl-tRNA synthetase, EC 6.1.1.21
   ATP + L-Histidine + TRNA(His) => AMP + L-Histidyl-tRNA(His) + Diphosphate  (cytosol)
   Genes: ECD_RS12505

8. Isoleucyl-tRNA synthetase, EC 6.1.1.5
   ATP + L-Isoleucine + TRNA(Ile) => AMP + L-Isoleucyl-tRNA(Ile) + Diphosphate  (cytosol)
   Genes: ECD_RS00145

9. Leucyl-tRNA synthetase, EC 6.1.1.4
   ATP + L-Leucine + TRNA(Leu) => AMP + L-Leucyl-tRNA(Leu) + Diphosphate  (cytosol)
   Genes: ECD_RS03090

10. Glutaminyl-tRNA synthetase, EC 6.1.1.18
   ATP + L-Glutamine + TRNA(Gln) => AMP + L-Glutaminyl-tRNA(Gln) + Diphosphate  (cytosol)
   Genes: ECD_RS03260

11. Lysyl-tRNA synthetase, EC 6.1.1.6
   ATP + L-Lysine + TRNA(Lys) => AMP + L-Lysine-tRNA (Lys) + Diphosphate  (cytosol)
   Genes: ECD_RS21065 or ECD_RS14235

12. Methionyl-tRNA synthetase, EC 6.1.1.10
   ATP + L-Methionine + TRNA(Met) => AMP + L-Methionyl-tRNA (Met) + Diphosphate  (cytosol)
   Genes: metG [ECD_RS10600]

13. Methionyl-tRNA formyltransferase, EC 2.1.2.9
   10-Formyltetrahydrofolate + L-Methionyl-tRNA (Met) => N-Formylmethionyl-tRNA + H+ + 5,6,7,8-Tetrahydrofolate  (cytosol)
   Genes: ECD_RS16385

14. Phenylalanyl-tRNA synthetase, EC 6.1.1.20
   ATP + L-Phenylalanine + TRNA(Phe) => AMP + L-Phenylalanyl-tRNA(Phe) + Diphosphate  (cytosol)
   Genes: ECD_RS08830 and ECD_RS08835

15. Prolyl-tRNA synthetase, EC 6.1.1.15
   ATP + L-Proline + TRNA(Pro) => AMP + Diphosphate + L-Prolyl-tRNA(Pro)  (cytosol)
   Genes: ECD_RS01000

16. Threonyl-tRNA synthetase, EC 6.1.1.3
   ATP + L-Threonine + TRNA(Thr) => AMP + Diphosphate + L-Threonyl-tRNA(Thr)  (cytosol)
   Genes: ECD_RS08860

17. Tryptophanyl-tRNA synthetase, EC 6.1.1.2
   ATP + TRNA(Trp) + L-Tryptophan => AMP + Diphosphate + L-Tryptophanyl-tRNA(Trp)  (cytosol)
   Genes: ECD_RS16885

18. Tyrosyl-tRNA synthetase, EC 6.1.1.1
   ATP + TRNA(Tyr) + L-Tyrosine => AMP + Diphosphate + L-Tyrosyl-tRNA(Tyr)  (cytosol)
   Genes: ECD_RS08435

19. Seryl-tRNA synthetase, EC 6.1.1.11
   ATP + L-Serine + TRNA(Ser) => AMP + Diphosphate + L-Seryl-tRNA(Ser)  (cytosol)
   Genes: ECD_RS04770

20. Seryl-tRNA synthetase (selenocystein), EC 6.1.1.11
   ATP + L-Serine + TRNA(SeCys) => AMP + Diphosphate + L-Seryl-tRNA(Sec)  (cytosol)
   Genes: ECD_RS04770

21. Selenocysteine synthase, EC 2.9.1.1
   Selenophosphate + L-Seryl-tRNA(Sec) => H+ + Phosphate + L-Selenocysteinyl-tRNA(Sec)  (cytosol)
   Genes: ECD_RS18015

22. Valyl-tRNA synthetase, EC 6.1.1.9
   ATP + TRNA(Val) + L-Valine => AMP + Diphosphate + L-Valyl-tRNA(Val)  (cytosol)
   Genes: ECD_RS21715

Subsystem: tRNA charging